buprofezin
Drosophila melanogaster, Comparative Toxicogenomics Database, MeSH C083997

Interactions in context:
- KKV protein affects the susceptibility to buprofezin (PMID 27930336)
